Pyrrole-2-carboxylate (cpd03533) in ModelSEED biochemistry

formula C5H4NO2, charge -1, mass 110.0; SMILES O=C([O-])c1ccc[nH]1; InChIKey WRHZVMBBRYBTKZ-UHFFFAOYSA-M

Synonyms: 1H-pyrrole-2-carboxylate; 1H-pyrrole-2-carboxylic acid; 2-pyrrolecarboxylic acid; PCA; minalin; pyrrole-2-carboxylic acid

KEGG C05942; MetaCyc PYRROLE-2-CARBOXYLATE; ChEBI 27660

Formed in:
- 1-Pyrroline-4-hydroxy-2-carboxylate => H2O + Pyrrole-2-carboxylate (rxn03074)
Consumed in:
- NADH + O2 + H+ + Pyrrole-2-carboxylate => H2O + NAD + 5-Hydroxypyrrole-2-carboxylate (rxn16429, EC 1.14.13.130)
- H+ + Pyrrole-2-carboxylate => CO2 + Pyrrole (rxn16636, EC 4.1.1.93)
- H2O + Pyrrole-2-carboxylate => H2CO3 + Pyrrole (rxn16637, EC 4.1.1.93)
- H2O + Pyrrole-2-carboxylate => H2CO3 + Pyrroles (rxn22787, EC 4.1.1.93)
- H+ + Pyrrole-2-carboxylate => CO2 + Pyrroles (rxn22858, EC 4.1.1.93)